perfluorooctane sulfonic acid
Chrysemys picta, Comparative Toxicogenomics Database, MeSH C076994

Interactions in context:
- perfluorooctane sulfonic acid binds to and results in increased activity of AR protein (PMID 33049310)
- perfluorooctane sulfonic acid binds to and results in decreased activity of ESR1 protein (PMID 33049310)
- perfluorooctane sulfonic acid binds to and results in decreased activity of THRA protein (PMID 33049310)
